Organism: Homo sapiens
Source: HPA subcellular, main location

Members (6):
- CEP44, CFAP53, DNAAF2, GABBR1, PDE6B, SCLT1

Category: Basal body;Cytosol